Organism: Homo sapiens
Source: miRTarBase
Content: experimentally tested microRNA to target interactions; genes are those of the organism named

Weak evidence from HITS-CLIP, PMID 19536157 (10):
- ANKRD18A (ankyrin repeat domain 18A)
- CHMP3 (charged multivesicular body protein 3)
- CYB5R4 (cytochrome b5 reductase 4)
- NPTX2 (neuronal pentraxin 2)
- PAFAH2 (platelet activating factor acetylhydrolase 2)
- PAQR7 (progestin and adipoQ receptor family member 7)
- RNF103-CHMP3 (RNF103-CHMP3 readthrough)
- RXFP4 (relaxin family peptide/INSL5 receptor 4)
- SYNJ2BP (synaptojanin 2 binding protein)
- YWHAH-AS1 (YWHAH antisense RNA 1)

Weak evidence from HITS-CLIP, PMID 21572407 (1):
RAI1

Weak evidence from HITS-CLIP, PMID 23313552 (9):
- CYB561 (cytochrome b561)
- ENTREP3 (endosomal transmembrane epsin interactor 3)
- FLOT2 (flotillin 2)
- GFPT1 (glutamine--fructose-6-phosphate transaminase 1)
- NSD1 (nuclear receptor binding SET domain protein 1)
- RREB1 (ras responsive element binding protein 1)
- SPPL3 (signal peptide peptidase like 3)
- TMED2 (transmembrane p24 trafficking protein 2)
- ZNF107 (zinc finger protein 107)

Weak evidence from HITS-CLIP, PMID 23824327 (26):
CRISPLD2 CST3 ETV3 FNBP1L GREB1 GXYLT1 HERPUD2 HYCC2 INTS7 IRAG1 ISG20L2 KIF1B NDUFA9 POC1A PPP1R15A PTCHD3 QSOX2 SKAP2 SLC43A2 TEX9 TNFSF4 TOMM20 TPD52L3 ZNF175 ZNF512B
ZNF74

Weak evidence from HITS-CLIP, PMID 24906430 (1):
NFAM1

Weak evidence from HITS-CLIP, PMID 27418678 (6):
- CCDC170 (coiled-coil domain containing 170)
- LIN52 (lin-52 DREAM MuvB core complex component)
- LRRC40 (leucine rich repeat containing 40)
- POLR3A (RNA polymerase III subunit A)
- SEMA6D (semaphorin 6D)
- ZXDA (zinc finger X-linked duplicated A)

Weak evidence from PAR-CLIP, PMID 20371350 (6):
- ARID1A (AT-rich interaction domain 1A)
- LRRC59 (leucine rich repeat containing 59)
- PCARE (photoreceptor cilium actin regulator)
- PGBD4 (piggyBac transposable element derived 4)
- TRIB1 (tribbles pseudokinase 1)
- ZBTB18 (zinc finger and BTB domain containing 18)

Weak evidence from PAR-CLIP, PMID 21572407 (4):
LUZP1, CSRNP3, ZNF260, UBE2Z

Weak evidence from PAR-CLIP, PMID 22012620 (8):
- GRIN2B (glutamate ionotropic receptor NMDA type subunit 2B)
- IL17REL (interleukin 17 receptor E like)
- PATE2 (prostate and testis expressed 2)
- FUNDC2 (FUN14 domain containing 2)
- PKP1 (plakophilin 1)
- CCND2 (cyclin D2)
- TAB3 (TGF-beta activated kinase 1 (MAP3K7) binding protein 3)
- FAM168B (family with sequence similarity 168 member B)

Weak evidence from PAR-CLIP, PMID 22100165 (2):
HTR2A ZDHHC2

Weak evidence from PAR-CLIP, PMID 23446348 (8):
- CAMSAP1 (calmodulin regulated spectrin associated protein 1)
- KPNA3 (karyopherin subunit alpha 3)
- MFN2 (mitofusin 2)
- MTRNR2L6 (MT-RNR2 like 6 (pseudogene))
- PFN2 (profilin 2)
- TP53INP2 (tumor protein p53 inducible nuclear protein 2)
- ZNF579 (zinc finger protein 579)
- ZSCAN25 (zinc finger and SCAN domain containing 25)

Weak evidence from PAR-CLIP, PMID 23592263 (6):
BLOC1S2, BTG2, FAM199X, NUCB1, PTMA, TUBB2A

Weak evidence from PAR-CLIP, PMID 23708386 (1):
- USP46 (ubiquitin specific peptidase 46)

Weak evidence from PAR-CLIP, PMID 26701625 (4):
BCL2L12, MLLT1, NFIX, TUBB

Weak evidence from PAR-CLIP, PMID 27292025 (8):
- RNF24 (ring finger protein 24)
- SLC10A3 (solute carrier family 10 member 3)
- CCDC141 (coiled-coil domain containing 141)
- GPR173 (G protein-coupled receptor 173)
- PER1 (period circadian regulator 1)
- CELF1 (CUGBP Elav-like family member 1)
- RAB42 (RAB42, member RAS oncogene family)
- RIMBP3C (RIMS binding protein 3C)

microRNA: hsa-miR-4303
